# TNFAIP3 (TNF alpha induced protein 3)

Organism: Homo sapiens
Source: OmniPath curated transcription factor targets

Targets, with the resources that list them (5):
- IRF7 (interferon regulatory factor 7): TRRUST; PMID 20392859
- JUN (Jun proto-oncogene, AP-1 transcription factor subunit): TRRUST; PMID 19124729
- NFKB1 (nuclear factor kappa B subunit 1): TRRUST; PMID 19124729, 24039598
- RELA (RELA proto-oncogene, NF-kB subunit): TRRUST; PMID 19124729, 24039598
- SATB1 (SATB homeobox 1): TRRUST; PMID 24039598
